MNXR153478: Alpha-Linolenoyl-CoA hydrolase (18:3(9Z,12Z,15Z))

Reaction: (9Z,12Z,15Z)-octadecatrienoyl-CoA (MNXM1104785) + H2O (WATER) = (9Z,12Z,15Z)-octadecatrienoate (MNXM1108303) + H(+) (MNXM1) + CoA (MNXM727276)
Mass and charge balanced.
Compounds:
- (9Z,12Z,15Z)-octadecatrienoyl-CoA (MNXM1104785; chebi:74034), C39H60N7O17P3S, charge -4, SMILES CC/C=C\C/C=C\C/C=C\CCCCCCCC(=O)SCCNC(=O)CCNC(=O)[C@H](O)C(C)(C)COP(=O)([O-])OP(=O)([O-])OC[C@H]1O[C@@H](N2C=NC3=C2N=CN=C3N)[C@H](O)[C@@H]1OP(=O)([O-])[O-]
- H2O (WATER; mnx:WATER), H2O, charge 0, SMILES [H]O[H]
- (9Z,12Z,15Z)-octadecatrienoate (MNXM1108303; chebi:32387), C18H29O2, charge -1, SMILES CC/C=C\C/C=C\C/C=C\CCCCCCCC(=O)[O-]
- H(+) (MNXM1; mnx:PROTON), H, charge 1, SMILES [H+]
- CoA (MNXM727276; chebi:57287), C21H32N7O16P3S, charge -4, SMILES CC(C)(COP(=O)([O-])OP(=O)([O-])OC[C@H]1O[C@@H](N2C=NC3=C2N=CN=C3N)[C@H](O)[C@@H]1OP(=O)([O-])[O-])[C@@H](O)C(=O)NCCC(=O)NCCS
EC numbers: 3.1.2.2 (palmitoyl-CoA hydrolase)

The same reaction in each source database:
- BiGG FACOAE1839Z12Z15Z (Alpha-Linolenoyl-CoA hydrolase (18:3(9Z,12Z,15Z))): Coenzyme A + H+ + Alpha-Linolenic acid, C18:3, n-3 = H2O H2O + Alpha-Linolenoyl-CoA
- KEGG R08178: (9Z,12Z,15Z)-Octadecatrienoyl-CoA + H2O <=> CoA + (9Z,12Z,15Z)-Octadecatrienoic acid
- SABIO-RK 13583: H2O + alpha-Linolenoyl-CoA = Coenzyme A + alpha-Linolenate
- ModelSEED rxn11713 (R08178): H2O + alpha-Linolenoyl-CoA = CoA + H+ + Linolenate
- VMH HMR_0350: Water + alpha-Linolenoyl-CoA => h + Coenzyme A + alpha-linolenate
